EC 1.1.98.4: F420H2:quinone oxidoreductase (BRENDA)
Synonyms: AF1833, F420H2 dehydrogenase, F420H2:quinone oxidoreductase complex, FqoF protein
BRENDA pathways: methanogenesis from CO2

Protein:
- Archaeoglobus fulgidus, Methanosarcina mazei Gö1, Methanosarcina mazei Gö1 DSM 3647 [Kunow 1994, Abken 1997]
- AF_1833 (O28443) (FqoF subunit of the F420H2:quinone oxidoreductase); Archaeoglobus fulgidus [Brueggemann 2000]

Natural substrates and products:
- the enzyme is involved in the reduction of heterodisulfide; Methanosarcina mazei Gö1, Methanosarcina mazei Gö1 DSM 3647 [Abken 1997]
- menaquinone + reduced coenzyme F420 -> menaquinol + oxidized coenzyme F420 (the FqoF protein forms the input device of the protein complex which oxidizes coenzyme F420H2. Thus, this polypeptide replaces the NADH-oxidizing module of NADH dehydrogenases of bacteria which are not found in Archaeoglobus fulgidus. Then the electrons are channeled to the membrane-associated fragment composed of FqoBCDI, which is homologous to the corresponding module of complex I. As the subunits FqoAHJKLMN are highly hydrophobic and are related to polypeptides comprising the membrane fragment of complex I, they may form the membrane-integral module of the F420H2:quinone oxidoreductase that is responsible for the reduction of a special menaquinone found in the cytoplasmic membrane of Archaeoglobus fulgidus); Archaeoglobus fulgidus [Brueggemann 2000]
- menaquinone + reduced coenzyme F420 -> menaquinol + oxidized coenzyme F420 (the physiological electron acceptor of the enzyme complex is most likely the menaquinone found in the membrane fraction of Archaeoglobus fulgidus. The reduction of menaquinone by F420H2 in Archaeoglobus fulgidus is catalyzed by a membrane-bound complex composed of at least seven different subunits. It contains 1-2 mol FAD and8 mol Fe-S/mol complex. The complex subunit composition indicates that the F420H2:quinone oxidoreductase complex from Archaeoglobus fulgidus is functionally analogous to the NADH:quinone oxidoreductase complex from mitochondria and bacteria); Archaeoglobus fulgidus [Kunow 1994]

Substrates and products:
- no activity with NADH and NADPH; Archaeoglobus fulgidus [Kunow 1994]
- no hydrogenase activity. No activity with NAD+ or NADP+; Methanosarcina mazei Gö1, Methanosarcina mazei Gö1 DSM 3647 [Abken 1997]
- 1,4-naphthoquinone + reduced coenzyme F420 -> 1,4-naphthoquinol + oxidized coenzyme F420; Archaeoglobus fulgidus [Kunow 1994]
- 2,3-dimethoxy-5-methyl-1,4-benzoquinone + reduced coenzyme F420 -> 2,3-dimethoxy-5-methyl-1,4-benzoquinol + oxidized coenzyme F420; Archaeoglobus fulgidus [Kunow 1994]
- 2,3-dimethoxy-5-methyl-6-decyl-1,4-benzoquinone + reduced coenzyme F420 -> 2,3-dimethoxy-5-methyl-6-decyl-1,4-benzoquinol + oxidized coenzyme F420; Archaeoglobus fulgidus [Kunow 1994]
- 2,3-dimethyl-1,4-naphthoquinone + reduced coenzyme F420 -> 2,3-dimethyl-1,4-naphthoquinol + oxidized coenzyme F420; Archaeoglobus fulgidus, Methanosarcina mazei Gö1, Methanosarcina mazei Gö1 DSM 3647 [Kunow 1994, Abken 1997]
- 2-hydroxy-1,4-naphthoquinone + reduced coenzyme F420 -> 2-hydroxy-1,4-naphthoquinol + oxidized coenzyme F420; Archaeoglobus fulgidus [Kunow 1994]
- 2-methyl-1,4-naphthoquinone + reduced coenzyme F420 -> 2-methyl-1,4-naphthoquinol + oxidized coenzyme F420 (i.e. menadione); Archaeoglobus fulgidus, Methanosarcina mazei Gö1, Methanosarcina mazei Gö1 DSM 3647 [Kunow 1994, Abken 1997]
- oxidized methyl viologen + reduced coenzyme F420 -> reduced methyl viologen + oxidized coenzyme F420 (the purified subunit oxidizes reduced cofactor F420 using the electron-acceptor system methyl viologen plus metronidazole); Archaeoglobus fulgidus [Brueggemann 2000]
- tetramethyl-4-benzoquinone + reduced coenzyme F420 -> tetramethyl-1,4-benzoquinol + oxidized coenzyme F420 (i.e. menadione); Methanosarcina mazei Gö1, Methanosarcina mazei Gö1 DSM 3647 [Abken 1997]

Cofactors:
- FAD (contains 0.2 mol FAD per mol of enzyme); Methanosarcina mazei Gö1 [Abken 1997]
- FAD (the purified complex contains 1.6 mol FAD per mol of complex); Archaeoglobus fulgidus [Kunow 1994]
- FAD (the purified fqoF polypeptide contains 0.7 mol FAD per mol protein); Archaeoglobus fulgidus [Brueggemann 2000]

Metals and ions:
- Iron-sulfur cluster (the enzyme contains 7 mol S2- and 7 mol Fe); Methanosarcina mazei Gö1 [Abken 1997]
- Iron-sulfur cluster (the purified complex contains 9 mol non-heme iron and 7 mol acid-labile sulfur per mol of complex); Archaeoglobus fulgidus [Kunow 1994]
- Iron-sulfur cluster (the purified fqoF polypeptide contains 10.6 mol non-heme iron and 7.2 mol acid-labile sulfur per mol protein); Archaeoglobus fulgidus [Brueggemann 2000]

KM:
- 0.007 mM for reduced coenzyme F420 (pH 8.5, 39°C); Methanosarcina mazei Gö1 [Abken 1997]
- 0.05 mM for reduced coenzyme F420 (pH 8.0, 65°C); Archaeoglobus fulgidus [Kunow 1994]
- 0.19 mM for 2,3-dimethyl-1,4-naphthoquinone (pH 8.0, 65°C); Archaeoglobus fulgidus [Kunow 1994]

Specific activity:
- 0.21 µmol/min/mg (pH 7, 22°C, crude extract, electron-acceptor system consisting of metronidazole and methyl viologen); Archaeoglobus fulgidus [Brueggemann 2000]
- 136 µmol/min/mg (activity with reduced coenzyme F420 as electron donor and 2,3-dimethyl-1,4-naphthoquinone as electron acceptors at pH 8.5 at a temperature of 39°C); Methanosarcina mazei Gö1 [Abken 1997]
- 17 µmol/min/mg (activity with reduced coenzyme F420 as electron donor and methylviologen and metronidazole as electron acceptors at pH 8.5 at a temperature of 39°C); Methanosarcina mazei Gö1 [Abken 1997]
- 173 µmol/min/mg (activity with reduced coenzyme F420 as electron donor and 2-methyl-1,4-naphthoquinone as electron acceptors at pH 8.5 at a temperature of 39°C); Methanosarcina mazei Gö1 [Abken 1997]
- 68 µmol/min/mg (activity with reduced coenzyme F420 as electron donor and tetramethyl-4-benzoquinone as electron acceptors at pH 8.5 at a temperature of 39°C); Methanosarcina mazei Gö1 [Abken 1997]
- 9.3 µmol/min/mg (pH 7, 22°C, purified enzyme, electron-acceptor system consisting of metronidazole and methyl viologen); Archaeoglobus fulgidus [Brueggemann 2000]

Function:
- physiological function (the FqoF protein forms the input device of the protein complex which oxidizes coenzyme F420H2. Thus, this polypeptide replaces the NADH-oxidizing module of NADH dehydrogenases of bacteria which are not found in Archaeoglobus fulgidus. Then the electrons are channeled to the membrane-associated fragment composed of FqoBCDI, which is homologous to the corresponding module of complex I. As the subunits FqoAHJKLMN are highly hydrophobic and are related to polypeptides comprising the membrane fragment of complex I, they may form the membrane-integral module of the F420H2:quinone oxidoreductase that is responsible for the reduction of a special menaquinone found in the cytoplasmic membrane of Archaeoglobus fulgidus); Archaeoglobus fulgidus [Brueggemann 2000]
- physiological function (the enzyme is involved in energy conservation during growth on lactate plus sulfate); Archaeoglobus fulgidus [Kunow 1994]
- physiological function (the enzyme is involved in the reduction of heterodisulfide); Methanosarcina mazei Gö1 [Abken 1997]

Localisation:
- membrane; Archaeoglobus fulgidus, Methanosarcina mazei Gö1 [Kunow 1994, Abken 1997]

Subunits:
- oligomer (x * 39000 (subunit FqoF), SDS-PAGE. The F420H2:quinone oxidoreductase may be composed of three subcomplexes. The purified subunit FqoF oxidizes reduced cofactor F420 using the electron-acceptor system methyl viologen plus metronidazole. The subunits FqoB, FqoCD and FqoI may form the membrane-associated module and transfer electrons to the membrane-integral modulemodule. It is most likely that the last subcomplex is composed of FqoA, FqoH, FqoJ, FqoK, FqoL, FqoM and FqoN. All subunits are highly hydrophobic and are probably involved in the reduction of a special menaquinone with a fully reduced isoprenoid side chain present in the cytoplasmic membrane of Archaeoglobus fulgidus); Archaeoglobus fulgidus [Brueggemann 2000]
- oligomer (x * 40000 + x * 37000 + x * 22000 + x * 20000 x * 16000, SDS-PAGE); Methanosarcina mazei Gö1 [Abken 1997]
- oligomer (x * 56000, x * 45000, x * 41000, x * 39000, x * 37000, x * 33000, x * 32000, SDS-PAGE reveals the presence of at least seven polypeptides); Archaeoglobus fulgidus [Kunow 1994]

Molecular weight:
- 115000 Da (gel filtration); Methanosarcina mazei Gö1 [Abken 1997]
- 16000 Da (x * 40000 + x * 37000 + x * 22000 + x * 20000 x * 16000, SDS-PAGE); Methanosarcina mazei Gö1 [Abken 1997]
- 20000 Da (x * 40000 + x * 37000 + x * 22000 + x * 20000 x * 16000, SDS-PAGE); Methanosarcina mazei Gö1 [Abken 1997]
- 22000 Da (x * 40000 + x * 37000 + x * 22000 + x * 20000 x * 16000, SDS-PAGE); Methanosarcina mazei Gö1 [Abken 1997]
- 270000 Da (gel filtration, native PAGE); Archaeoglobus fulgidus [Kunow 1994]
- 32000 Da (x * 56000, x * 45000, x * 41000, x * 39000, x * 37000, x * 33000, x * 32000, SDS-PAGE reveals the presence of at least seven polypeptides); Archaeoglobus fulgidus [Kunow 1994]
- 33000 Da (x * 56000, x * 45000, x * 41000, x * 39000, x * 37000, x * 33000, x * 32000, SDS-PAGE reveals the presence of at least seven polypeptides); Archaeoglobus fulgidus [Kunow 1994]
- 37000 Da (x * 40000 + x * 37000 + x * 22000 + x * 20000 x * 16000, SDS-PAGE); Methanosarcina mazei Gö1 [Abken 1997]
- 37000 Da (x * 56000, x * 45000, x * 41000, x * 39000, x * 37000, x * 33000, x * 32000, SDS-PAGE reveals the presence of at least seven polypeptides); Archaeoglobus fulgidus [Kunow 1994]
- 39000 Da (x * 39000 (subunit FqoF), SDS-PAGE. The F420H2:quinone oxidoreductase may be composed of three subcomplexes. The purified subunit FqoF oxidizes reduced cofactor F420 using the electron-acceptor system methyl viologen plus metronidazole. The subunits FqoB, FqoCD and FqoI may form the membrane-associated module and transfer electrons to the membrane-integral modulemodule. It is most likely that the last subcomplex is composed of FqoA, FqoH, FqoJ, FqoK, FqoL, FqoM and FqoN. All subunits are highly hydrophobic and are probably involved in the reduction of a special menaquinone with a fully reduced isoprenoid side chain present in the cytoplasmic membrane of Archaeoglobus fulgidus); Archaeoglobus fulgidus [Brueggemann 2000]
- 39000 Da (x * 56000, x * 45000, x * 41000, x * 39000, x * 37000, x * 33000, x * 32000, SDS-PAGE reveals the presence of at least seven polypeptides); Archaeoglobus fulgidus [Kunow 1994]
- 40000 Da (x * 40000 + x * 37000 + x * 22000 + x * 20000 x * 16000, SDS-PAGE); Methanosarcina mazei Gö1 [Abken 1997]
- 41000 Da (x * 56000, x * 45000, x * 41000, x * 39000, x * 37000, x * 33000, x * 32000, SDS-PAGE reveals the presence of at least seven polypeptides); Archaeoglobus fulgidus [Kunow 1994]
- 45000 Da (x * 56000, x * 45000, x * 41000, x * 39000, x * 37000, x * 33000, x * 32000, SDS-PAGE reveals the presence of at least seven polypeptides); Archaeoglobus fulgidus [Kunow 1994]
- 56000 Da (x * 56000, x * 45000, x * 41000, x * 39000, x * 37000, x * 33000, x * 32000, SDS-PAGE reveals the presence of at least seven polypeptides); Archaeoglobus fulgidus [Kunow 1994]

pH optimum:
- 8; Archaeoglobus fulgidus [Kunow 1994]

Temperature optimum:
- 65 °C; Archaeoglobus fulgidus [Kunow 1994]
- 78 °C (assay at); Archaeoglobus fulgidus [Brueggemann 2000]

Temperature range:
- 20-80 °C (20°C: about 40% of maximal activity, 80°C: about 55% of maximal activity); Archaeoglobus fulgidus [Kunow 1994]

Thermal stability:
- 75 °C (1 h, stable in presence of 1 M (NH4)2SO4, in the presence of 1 M K2HPO (pH 8) only 60% activity is recovered); Archaeoglobus fulgidus [Kunow 1994]

Oxidation stability:
- enzyme activity is almost stable in aerobic solutions. No activity is lost when 2 mg purified protein in 1 ml 50 mM Tricine/KOH, pH 7.5, containing 0.2% dodecyl-/I-D-maltoside is stored at 4°C for 6 h under air as the gas phase; Archaeoglobus fulgidus [Kunow 1994]

Cloning:
- overexpressed in Escherichia coli; Archaeoglobus fulgidus [Brueggemann 2000]

Names used:
- AF1833; Archaeoglobus fulgidus [Brueggemann 2000]
- F420H2 dehydrogenase (part of the energy-conserving F420H2:heterodisulfide oxidoreductase system (EC 1.8.98.1)); Methanosarcina mazei Gö1 [Abken 1997]
- F420H2:quinone oxidoreductase complex; Archaeoglobus fulgidus [Kunow 1994]
- FqoF protein (subunit of the F420H2:quinone oxidoreductase); Archaeoglobus fulgidus [Brueggemann 2000]

References:
[Kunow 1994] Kunow, J.; Linder, D.; Stetter, K.O.; Thauer, R.K. F420H2: quinone oxidoreductase from Archaeoglobus fulgidus. Characterization of a membrane-bound multisubunit complex containing FAD and iron-sulfur clusters (1994), Eur. J. Biochem., 223, 503-511.
[Brueggemann 2000] Brueggemann, H.; Falinski, F.; Deppenmeier, U. Structure of the F420H2:quinone oxidoreductase of Archaeoglobus fulgidus identification and overproduction of the F420H2-oxidizing subunit (2000), Eur. J. Biochem., 267, 5810-5814.
[Abken 1997] Abken, H.-J.; Deppenmeier, U. Purification and properties of an F420H2 dehydrogenase from Methanosarcina mazei Gö1 (1997), FEMS Microbiol. Lett., 154, 231-237.